# polyribonucleotide nucleotidyltransferase
EC 2.7.7.8
Class: Transferases > Transferring phosphorus-containing groups > Nucleotidyltransferases
Systematic name: polyribonucleotide:phosphate nucleotidyltransferase
Also called: polynucleotide phosphorylase; PNPase (ambiguous); nucleoside diphosphate:polynucleotidyl transferase; polyribonucleotide phosphorylase

Reaction
- RNAn+1 + phosphate = RNAn + a nucleoside diphosphate

Reactions in KEGG
- RNA + Orthophosphate <=> RNA + ADP (R00437)
- RNA + Orthophosphate <=> RNA + UDP (R00438)
- RNA + Orthophosphate <=> RNA + GDP (R00439)
- RNA + Orthophosphate <=> RNA + CDP (R00440)
- RNA + Orthophosphate <=> RNA + NDP (R07282)

Substrates
- RNAn+1; phosphate

Products
- RNAn; nucleoside diphosphate

Comment
- ADP, IDP, GDP, UDP and CDP can act as donors.

Orthologs
- polyribonucleotide nucleotidyltransferase (pnp, PNPT1, K00962): human PNPT1; Arabidopsis RIF10, AT5G14580; E. coli pnp

History
- EC 2.7.7.8 created 1961
